RbsR3 regulon
Bifidobacterium dentium Bd1, RegPrecise 3

Biological process: Ribonucleoside utilization
Effector: Ribose
Regulator family: LacI
Regulator locus tag: BDP_2027, BDP_0170, BDP_1919
Regulog: RbsR3 - Bifidobacteriaceae
Regulator type: Transcription factor
Size: 6 genes in 4 operons
Method: comparative genomics reconstruction; positions are relative to the first gene's start codon

Regulated operons:
- iunT. Site: TTGCCAAATCGATTTATCTT at -131 (score 5.8). Genes: iunT (BDP_1918): Predicted inosine-uridine transporter, MFS family.
- rbsR3. Site: TTGATAAATCGATTTGGCAA at -103 (score 6.3). Genes: rbsR3 (BDP_1919): Transcriptional regulator of ribonucleside utilization, LacI family.
- iunH. Site: TTGCCAAATCGATTTATCAA at -35 (score 6.3). Genes: iunH (BDP_1920): Inosine-uridine preferring nucleoside hydrolase (EC 3.2.2.1).
- rihC-iunT-rbsK. Site: ATGATAAAACGCTTTATCAT at -135 (score 6.4). Genes: rihC (BDP_2026): Non-specific ribonucleoside hydrolase (EC 3.2.-.-); iunT (BDP_2025): Predicted pyrimidine nucleoside transporter, MFS family; rbsK (BDP_2024): Ribokinase (EC 2.7.1.15).
